Chaperone-assisted protein folding

Organism: Plasmodium falciparum 3D7
Source: Malaria Parasite Metabolic Pathways (MPMP)

Roles in the map and the genes that fill them:
- ATP-dependent Clp protease (EC 3.4.21.92): PF3D7_0307400; PF3D7_1436800
- ATP-dependent Clp protease regulatory subunit Clpc, putative (EC 3.4.21.92): PF3D7_1406600
- chaperone protein dnaj; heat shock protein 40: PF3D7_0409400
- ClpS - Clp protease adaptor protein: PF3D7_0816600
- ClpS - Clp protease adaptor protein (EC 3.4.21.92): PF3D7_1320100
- GroEL: PF3D7_0306800; PF3D7_1303400
- GroES: PF3D7_1215300
- Heat shock protein 60 - GroEL: PF3D7_1015600
- HOP: PF3D7_0306200; PF3D7_0308500; PF3D7_1434300
- Hsc70: PF3D7_0527500
- Hsp110 (EC 6.3.2.19): PF3D7_0707700
- Hsp110: PF3D7_0708800; PF3D7_1124700
- Hsp40: PF3D7_0113700; PF3D7_0213100; PF3D7_0220100; PF3D7_0220400; PF3D7_0501100; PF3D7_0502800; PF3D7_0523400; PF3D7_0629200; PF3D7_0831200; PF3D7_0919100; PF3D7_0920100; PF3D7_1307200; PF3D7_1330300; PF3D7_1356700; PF3D7_1422300; PF3D7_1437900
- Hsp70: PF3D7_0818900; PF3D7_0831700; PF3D7_0917900; PF3D7_1134000
- Hsp90: PF3D7_0708400; PF3D7_0708500; PF3D7_1222300; PF3D7_1443900
- NAC: PF3D7_0621800; PF3D7_1426100
- p23: PF3D7_0314000; PF3D7_1453700
- peptidyl-prolyl cis-trans isomerase (EC 5.2.1.8): PF3D7_0322000; PF3D7_0510200; PF3D7_0528700; PF3D7_0804800; PF3D7_0930600; PF3D7_1115600; PF3D7_1116300; PF3D7_1202400; PF3D7_1215200; PF3D7_1423200
- peptidyl-prolyl cis-trans isomerase fkbp (EC 5.2.1.8): PF3D7_1247400
- Prefoldin: PF3D7_0718500; PF3D7_0904500; PF3D7_0907300; PF3D7_1416900
- prefoldin subunit 5, putative: PF3D7_1128100
- prefoldin subunit 6, putative: PF3D7_0512000
- RAC: PF3D7_1216900
- serine/threonine protein phosphatase 5 (EC 3.1.3.16): PF3D7_1355500
- Sis1: PF3D7_1437900
- Ssa: PF3D7_0818900
- Ssb: PF3D7_0508800
- Ssz: PF3D7_0818900
- TCP1 ring complex: PF3D7_0214000; PF3D7_0306800; PF3D7_0308200; PF3D7_0320300; PF3D7_0608700; PF3D7_1132200; PF3D7_1229500
- Tubulin-specific chaperone: PF3D7_0109400; PF3D7_0906910
- Zuo: PF3D7_1216900

Category: Biochemistry > Post-translational - Chaperones and protein structure modifications
